One subsystem of iECDH1ME8569_1439, a genome-scale metabolic model of Escherichia coli DH1: 9 reactions and 10 genes.
The model file names no subsystems; reactions are grouped by the subsystem or pathway that their identifiers have in BiGG, VMH, KEGG or MetaCyc, so a group may be only a fragment of its pathway.

1. Glycolaldehyde dehydrogenase, EC 1.2.1.21
   Glycolaldehyde + H2O + Nicotinamide adenine dinucleotide -> Glycolate + 2 H+ + Nicotinamide adenine dinucleotide - reduced  (cytosol)
   Genes: aldA
   Rhea 20004, 20002; KEGG R01333; MetaNetX MNXR100060

2. Aminomethyltransferase, EC 2.1.2.10
   5-Formyltetrahydrofolate + H+ -> H2O + 5,10-Methenyltetrahydrofolate  (cytosol)
   Genes: ygfA
   Rhea 34770, 34769; KEGG R02300; MetaNetX MNXR99614

3. Methenyltetrahydrofolate cyclohydrolase, EC 3.5.4.9, 1.5.1.15
   H2O + 5,10-Methenyltetrahydrofolate <-> 10-Formyltetrahydrofolate + H+  (cytosol)
   Genes: folD
   Rhea 23701, 23700; KEGG R01655; MetaNetX MNXR101748

4. Formyltetrahydrofolate deformylase, EC 3.5.1.10
   10-Formyltetrahydrofolate + H2O -> Formate + H+ + 5,6,7,8-Tetrahydrofolate  (cytosol)
   Genes: purU
   Rhea 19833, 19835; KEGG R00944; MetaNetX MNXR99669

5. Formate-tetrahydrofolate ligase, EC 6.3.4.3
   ATP + Formate + 5,6,7,8-Tetrahydrofolate -> 10-Formyltetrahydrofolate + ADP + Phosphate  (cytosol)
   Rhea 20221, 20223; KEGG R00943; MetaNetX MNXR99672

6. Glycine Cleavage System, EC 1.4.4.2, 1.8.1.4, 2.1.2.10
   Glycine + Nicotinamide adenine dinucleotide + 5,6,7,8-Tetrahydrofolate -> CO2 + 5,10-Methylenetetrahydrofolate + Nicotinamide adenine dinucleotide - reduced + Ammonium  (cytosol)
   Genes: gcvH and gcvP and gcvT and lpd
   Rhea 27760, 27759; KEGG R01221; MetaNetX MNXR100330

7. Methylenetetrahydrofolate dehydrogenase (NADP), EC 1.5.1.5
   5,10-Methylenetetrahydrofolate + Nicotinamide adenine dinucleotide phosphate <-> 5,10-Methenyltetrahydrofolate + Nicotinamide adenine dinucleotide phosphate - reduced  (cytosol)
   Genes: folD
   Rhea 22814, 22813; KEGG R01220; MetaNetX MNXR101749

8. Tetrahydrofolate aminomethyltransferase, EC 2.1.2.10
   H2O + 5,10-Methenyltetrahydrofolate -> 5-Formyltetrahydrofolate + H+  (cytosol)
   Genes: glyA
   Rhea 34770, 34769; KEGG R02300; MetaNetX MNXR99614

9. 5,10-methylenetetrahydrofolate reductase (NADH), EC 1.5.1.20
   2 H+ + 5,10-Methylenetetrahydrofolate + Nicotinamide adenine dinucleotide - reduced -> 5-Methyltetrahydrofolate + Nicotinamide adenine dinucleotide  (cytosol)
   Genes: metF
   Rhea 19822, 19823; KEGG R07168; MetaNetX MNXR101751

Genes: ygfA, purU, aldA, gcvH, gcvP, gcvT, lpd, folD, metF, glyA

Subsystem: Folate Metabolism